Luteolin
Oryctolagus cuniculus, Comparative Toxicogenomics Database, MeSH D047311

Luteolin results in decreased activity of protein:
- ACE (PMID 21782455)
- DHRS11 (PMID 30926317)
